FOXK1: pathway-derived functional interactions
Reactome functional interaction network. Organism: Homo sapiens.

FOXK1 is acted on by [expression control] E2F6, ESR1.
FOXK1 is functionally linked, without direction, to [same complex, shared input] BAP1.
FOXK1 is functionally linked, without direction, to [same complex] ASXL1, ASXL2, HCFC1, KDM1B, MBD5, MBD6, OGT, YY1.